A compound

Properties
  Formula: C3H9O6P
  Exact mass: 172.0137
  Mol weight: 172.07

Reactions
  this compound + H2O <=> Glycerol + Orthophosphate (R00841, EC 3.1.3.21)
  this compound + NAD+ <=> Glycerone phosphate + NADH + H+ (R00842, EC 1.1.1.8, 1.1.1.94)
  this compound + NADP+ <=> Glycerone phosphate + NADPH + H+ (R00844, EC 1.1.1.94)
  this compound + NADP+ <=> D-Glyceraldehyde 3-phosphate + NADPH + H+ (R00845, EC 1.1.1.177)
  this compound + Oxygen <=> Glycerone phosphate + Hydrogen peroxide (R00846, EC 1.1.3.21)
  ATP + Glycerol <=> ADP + this compound (R00847, EC 2.7.1.30)
  this compound + FAD <=> Glycerone phosphate + FADH2 (R00848, EC 1.1.5.3)
  this compound + Quinone <=> Glycerone phosphate + Hydroquinone (R00849, EC 1.1.5.3)
  this compound + D-Glucose <=> Glycerol + D-Glucose 6-phosphate (R00850, EC 2.7.1.142)
  this compound + Acyl-CoA <=> 1-Acyl-sn-glycerol 3-phosphate + CoA (R00851, EC 2.3.1.15)
  UDP-alpha-D-galactose + this compound <=> UDP + 2-(alpha-D-Galactosyl)-sn-glycerol 3-phosphate (R00853, EC 2.4.1.137)
  UDP-alpha-D-galactose + this compound <=> UDP + alpha-D-Galactosyl-(1,1')-sn-glycerol 3-phosphate (R00854, EC 2.4.1.96)
  CDP-glycerol + H2O <=> CMP + this compound (R00855, EC 3.6.1.16)
  CTP + this compound <=> Diphosphate + CDP-glycerol (R00856, EC 2.7.7.39)
  Glycerophosphodiester + H2O <=> Alcohol + this compound (R00857, EC 3.1.4.46)
  sn-Glycero-3-phosphocholine + H2O <=> Choline + this compound (R01030, EC 3.1.4.2, 3.1.4.46)
  sn-Glycero-3-phospho-1-inositol + H2O <=> myo-Inositol + this compound (R01193, EC 3.1.4.44)
  sn-Glycero-3-phosphoethanolamine + H2O <=> Ethanolamine + this compound (R01470, EC 3.1.4.2, 3.1.4.46)
  CDP-diacylglycerol + this compound <=> CMP + Phosphatidylglycerophosphate (R01801, EC 2.7.8.5)
  Phosphatidylglycerol + H2O <=> 1,2-Diacyl-sn-glycerol + this compound (R02027, EC 3.1.4.3, 3.1.4.-)
  2,3-Dehydroacyl-CoA + this compound <=> CoA + 1-Acyl-sn-glycerol 3-phosphate (R02617, EC 2.3.1.15)
  ADP-glucose + this compound <=> 2-(alpha-D-Glucosyl)-sn-glycerol 3-phosphate + ADP (R05328, EC 2.4.1.213)
  this compound + Acyl-CoA <=> 2-Acyl-sn-glycerol 3-phosphate + CoA (R06872, EC 2.3.1.198)
  this compound + Ubiquinone <=> Glycerone phosphate + Ubiquinol (R08657, EC 1.1.5.3)
  Acyl-[acyl-carrier protein] + this compound <=> 1-Acyl-sn-glycerol 3-phosphate + Acyl-carrier protein (R09380, EC 2.3.1.15)
  Acyl phosphate + this compound <=> 1-Acyl-sn-glycerol 3-phosphate + Orthophosphate (R12241, EC 2.3.1.275)

Pathways
  Glycerolipid metabolism (map00561)
  Glycerophospholipid metabolism (map00564)
  Metabolic pathways (map01100)
  Biosynthesis of secondary metabolites (map01110)
  ABC transporters (map02010)
  Choline metabolism in cancer (map05231)

Modules
  Triacylglycerol biosynthesis (M00089)

Classification
  Risk category of Japanese OTC drugs > Third-class OTC drugs > Inorganic and organic chemicals > Calcium glycerophosphate

This compound is sn-Glycerol 3-phosphate.
KEGG compound C00093
Also called: Glycerophosphoric acid; D-Glycerol 1-phosphate

Cross-references
  CAS: 17989-41-2
  PubChem: 3393
  ChEBI: 15978
  KNApSAcK: C00007288
  PDB-CCD: G3P[PDBj] GP9[PDBj]
  J-GLOBAL: J4.456C
